A KEGG ortholog group

Functional classification:
KEGG Orthology (KO) > Brite Hierarchies > Protein families: signaling and cellular processes > Secretion system
Secretion system > Type VI secretion system > Imp/Vas secretion system core components

Name of this ortholog: type VI secretion system protein
KEGG ortholog K11905

Genes in model organisms:
Pseudomonas aeruginosa PAO1: PA1659

Cross-references:
COG: COG3518

References:
Filloux A et al. The bacterial type VI secretion machine: yet another player for protein transport across membranes. Microbiology 154:1570-83 (2008) doi:10.1099/mic.0.2008/016840-0
Coulthurst SJ. The Type VI secretion system - a widespread and versatile cell targeting system. Res Microbiol 164:640-54 (2013) doi:10.1016/j.resmic.2013.03.017
